Drug: Linezolid (JAN/USAN/INN)
KEGG drug D00947
Also called: Zyvox (TN)

## Properties
* Formula: C16H20FN3O4
* Exact mass: 337.1438
* Mol weight: 337.35

## Efficacy
* Antibacterial, Protein biosynthesis inhibitor

## Diseases
* Vancomycin-Resistant Enterococcus faecium infection

## Targets
* 50S ribosomal subunit

## Class
* Antibacterial
* DG01789  Oxazolidinone antibiotic

## Classification
* Anatomical Therapeutic Chemical (ATC) classification > J ANTIINFECTIVES FOR SYSTEMIC USE > J01 ANTIBACTERIALS FOR SYSTEMIC USE > J01X OTHER ANTIBACTERIALS > J01XX Other antibacterials > J01XX08 Linezolid
* USP drug classification > Antibacterials > Antibacterials, Other > Linezolid
* Therapeutic category of drugs in Japan > 6  Agents against pathologic organisms and parasites > 62  Chemotherapeutics > 624  Synthetic antibacterials > 6249  Others
* Drug groups > Antibacterial > DG01789  Oxazolidinone antibiotic
* Antimicrobials > Antibacterials > Protein biosynthesis inhibitor > Oxazolidinone
* Antimicrobials abbreviations > Antibacterials > Protein biosynthesis inhibitor > Oxazolidinone
* New drug approvals in the USA [br08319.html] > New molecular entities and new therapeutic biological products
* New drug approvals in Japan [br08318.html] > Drugs with new active ingredients
* New drug approvals in the USA, Europe and Japan [br08328.html] > Approval dates by FDA, EMA and PMDA

## Comment
* Same as: C08146
* Therapeutic category: 6249
* ATC code: J01XX08
* Product: D00947<JP/US>

## Cross-references
* CAS: 165800-03-3
* PubChem: 7848010
* ChEBI: 181548 63607
* PDB-CCD: ZLD[PDBj]
* LigandBox: D00947
* NIKKAJI: J709.722K
